N-acetyl-D-galactosamine (Homo sapiens): relations recorded in Recon X
Pathway Commons derived these pairs by rule from the database's reactions. Any PMIDs belong to those reactions, and may not test the pair.

N-acetyl-D-galactosamine is used to produce IDP(3-); N-acetyl-D-galactosamine 1-phosphate.
N-acetyl-D-galactosamine reacts with ITP(3-); N-acetyl-beta-D-galactosaminyl-(1->3)-alpha-D-galactosyl-(1->4)-beta-D-galactosyl-(1->4)-beta-D-glucosylceramide.